Positive interaction between ASH and ASK sensory neurons accelerates nociception and inhibits behavioral adaptation
Positive interaction between ASH and ASK sensory neurons accelerates nociception and inhibits behavioral adaptation. Jing-Jing Wu, et al. iScience. 2022 Nov 18;25(11):105287. PMC9593764, F7

Working model for neuronal circuit mechanism underlying the positive interaction between ASH and ASK sensory neuronsASK promotes ASH activities via sending cGMP to ASH through gap junctions. While ASH excites ASK via a disinhibitory neuronal circuit consisting of ASH, AIA, and ASK. In detail, ASH inhibits AIA by glutamate/GLC-3 signaling pathway, and AIA suppresses ASK via FLP-1/NPR-5 signaling. Thus, activation of ASH removes AIA inhibition on ASK and then excites ASK indirectly.
